SBML model, repository biomodels-net/path2models: Olfactory transduction

Organism: Homo sapiens
Annotated as: KEGG hsa04740, GO:0007608

Model of “Olfactory transduction” in “Homo sapiens (human)”
Within the compact cilia of the olfactory receptor neurons (ORNs) a cascade of enzymatic activity transduces the binding of an odorant molecule to a receptor into an electrical signal that can be transmitted to the brain. Odorant molecules bind to a receptor protein (R) coupled to an olfactory specific Gs-protein (G) and activate a type III adenylyl cyclase (AC), increasing intracellular cAMP levels. cAMP targets an olfactory-specific cyclic-nucleotide gated ion channel (CNG), allowing cations, particularly Na and Ca, to flow down their electrochemical gradients into the cell, depolarizing the ORN. Furthermore, the Ca entering the cell is able to activate a Ca-activated Cl channel, which would allow Cl to flow out of the cell, thus further increasing the depolarization. Elevated intracellular Ca causes adaptation by at least two different molecular steps: inhibition of the activity of adenylyl cyclase via CAMKII-dependent phosphorylation and down-regulation of the affinity of the CNG channel to cAMP.Longer exposure to odorants can stimulate particulate guanylyl cyclase in cilia to produce cGMP and activate PKG, leading to a further increase in amount and duration of intracellular cAMP levels, which may serve to convert inactive forms of protein kinase A (PKA2) to active forms (PKA*). As part of a feedback loop, PKA can inhibit the activation of particulate guanylyl cyclase.
Original Entry
KGML comment: “Creation date: Jun 11, 2009 16:44:20 +0900 (JST)”
KGML version was: 0.71

Compartments: Olfactory transduction (size 1)

Species
- cGMP: symbol qual_cGMP; KEGG C00942; CHEBI:16356. Original Kegg Entry cGMP All given names: 3',5'-Cyclic GMP Guanosine 3',5'-cyclic monophosphate Guanosine 3',5'-cyclic phosphate Cyclic GMP cGMP Formula: C10H12N5O7P
- cAMP: symbol qual_cAMP; KEGG C00575; CHEBI:17489. Original Kegg Entry cAMP All given names: 3',5'-Cyclic AMP Cyclic adenylic acid Cyclic AMP Adenosine 3',5'-phosphate Adenosine 3',5'-cyclic phosphate cAMP Formula: C10H12N5O6P
- Ca2+: symbol qual_Ca2; KEGG C00076; CHEBI:29108. Original Kegg Entry Calcium ion All given names: Calcium cation Ca2+ Calcium(2+) Calcium ion Formula: Ca
- Cl-: symbol qual_Cl; KEGG C00698; CHEBI:17996. Original Kegg Entry Chloride ion All given names: Cl- Chloride Chloride ion Formula: Cl
- Na+: symbol qual_Na; KEGG C01330; CHEBI:29101. Original Kegg Entry Sodium ion All given names: Sodium cation Na+ Sodium(1+) Sodium ion Formula: Na
- CAMK2: symbol qual_CAMK2; KEGG hsa:815; KEGG hsa:816; KEGG hsa:817; KEGG hsa:818; GeneID 815; GeneID 816; GeneID 817; GeneID 818. Original Kegg Entry Description for “CAMK2A, CAMKA, KIAA0968”: calcium/calmodulin-dependent protein kinase II alpha (EC:2.7.11.17) Description for “CAMK2B, CAM2, CAMK2, CAMKB, MGC29528”: calcium/calmodulin-dependent protein kinase II beta Description for “CAMK2D, CAMKD, DKFZp686G23119, DKFZp686I2288, MGC44911”: calcium/calmodulin-dependent protein kinase II delta (EC:2.7.11.17) Description for “CAMK2G, CAMK, CAMK-II, CAMKG, FLJ16043, MGC26678”: calcium/calmodulin-dependent protein kinase II gamma (EC:2.7.11.17)
- GNAL: symbol qual_GNAL; KEGG hsa:2774; GeneID 2774; OMIM:139312; Ensembl ENSG00000141404; UniProt P38405 GNAL; UniProt A8K1Y9; UniProt Q86XU3 GNAL; UniProt Q8N2B4. Original Kegg Entry Description for “GNAL”: guanine nucleotide binding protein (G protein), alpha activating activity polypeptide, olfactory type
- CALM: symbol qual_CALM; KEGG hsa:163688; KEGG hsa:51806; KEGG hsa:801; KEGG hsa:805; KEGG hsa:808; KEGG hsa:810; GeneID 163688; GeneID 51806. Original Kegg Entry Description for “CALML6, CAGLP”: calmodulin-like 6 Description for “CALML5, CLSP”: calmodulin-like 5 Description for “CALM1, CALM2, CALM3, CALML2, CAMI, DD132, PHKD, caM”: calmodulin 1 (phosphorylase kinase, delta) (EC:2.7.11.19) Description for “CALM2, CALM1, CALM3, CAMII, FLJ99410, PHKD, PHKD2”: calmodulin 2 (phosphorylase kinase, delta) (EC:2.7.11.19) Description for “CALM3, CALM1, CALM2, PHKD, PHKD3”: calmodulin 3 (phosphorylase kinase, delta) (EC:2.7.11.19) Description for “CALML3, CLP”: calmodulin-like 3
- PDE1C: symbol qual_PDE1C; KEGG hsa:5137; GeneID 5137; OMIM:602987; Ensembl ENSG00000154678; UniProt Q14123 PDE1C; UniProt E9PE92 PDE1C; UniProt Q8NB10 PDE1C; UniProt B3KSS6. Original Kegg Entry Description for “PDE1C, Hcam3”: phosphodiesterase 1C, calmodulin-dependent 70kDa (EC:3.1.4.17)
- PRK: symbol qual_PRK; KEGG hsa:5566; KEGG hsa:5567; KEGG hsa:5568; KEGG hsa:5613; GeneID 5566; GeneID 5567; GeneID 5568; GeneID 5613. Original Kegg Entry Description for “PRKACA, MGC102831, MGC48865, PKACA”: protein kinase, cAMP-dependent, catalytic, alpha (EC:2.7.11.11) Description for “PRKACB, DKFZp781I2452, MGC41879, MGC9320, PKACB”: protein kinase, cAMP-dependent, catalytic, beta (EC:2.7.11.11) Description for “PRKACG, KAPG, PKACg”: protein kinase, cAMP-dependent, catalytic, gamma (EC:2.7.11.11) Description for “PRKX, PKX1”: protein kinase, X-linked (EC:2.7.11.1)
- ADCY3: symbol qual_ADCY3; KEGG hsa:109; GeneID 109; OMIM:600291; Ensembl ENSG00000138031; UniProt O60266 ADCY3; UniProt B3KT86 ADCY3; hgnc HGNC:234; EC 4.6.1.1. Original Kegg Entry Description for “ADCY3, AC3, KIAA0511”: adenylate cyclase 3 (EC:4.6.1.1)
- GUCY2D: symbol qual_GUCY2D; KEGG hsa:3000; GeneID 3000; OMIM:600179; Ensembl ENSG00000132518; UniProt Q02846 GUCY2D; hgnc HGNC:4689; EC 4.6.1.2. Original Kegg Entry Description for “GUCY2D, CORD5, CORD6, CYGD, GUC1A4, GUC2D, LCA, LCA1, RCD2, RETGC-1, ROS-GC1, ROSGC, retGC”: guanylate cyclase 2D, membrane (retina-specific) (EC:4.6.1.2)
- PDC: symbol qual_PDC; KEGG hsa:5132; GeneID 5132; OMIM:171490; Ensembl ENSG00000116703; UniProt P20941 PDC; UniProt Q9UP22 PDC; hgnc HGNC:8759. Original Kegg Entry Description for “PDC, MEKA, PHD, PhLOP, PhLP”: phosducin
- OR5C1: symbol qual_OR5C1; KEGG hsa:10798; KEGG hsa:119678; KEGG hsa:119679; KEGG hsa:119682; KEGG hsa:119687; KEGG hsa:119692; KEGG hsa:119694; KEGG hsa:119695. Original Kegg Entry Description for “OR5I1, HSOlf1, OLF1”: olfactory receptor, family 5, subfamily I, member 1 Description for “OR52E2”: olfactory receptor, family 52, subfamily E, member 2 Description for “OR52J3, OR11-32”: olfactory receptor, family 52, subfamily J, member 3 Description for “OR51L1, OR11-31”: olfactory receptor, family 51, subfamily L, member 1 Description for “OR51A7, OR11-27”: olfactory receptor, family 51, subfamily A, member 7 Description for “OR51S1, OR11-24”: olfactory receptor, family 51, subfamily S, member 1 Description for “OR51F2, OR11-23”: olfactory receptor, fam
- ARRB2: symbol qual_ARRB2; KEGG hsa:409; GeneID 409; OMIM:107941; Ensembl ENSG00000141480; UniProt P32121 ARRB2; hgnc HGNC:712. Original Kegg Entry Description for “ARRB2, ARB2, ARR2, BARR2, DKFZp686L0365”: arrestin, beta 2
- CNG: symbol qual_CNG; KEGG hsa:1258; KEGG hsa:1261; KEGG hsa:1262; GeneID 1258; GeneID 1261; GeneID 1262; OMIM:600724; OMIM:600053. Original Kegg Entry Description for “CNGB1, CNCG2, CNCG3L, CNCG4, CNG4, CNGB1B, GAR1, GARP, RCNC2, RCNCb, RCNCbeta, RP45”: cyclic nucleotide gated channel beta 1 Description for “CNGA3, ACHM2, CCNC1, CCNCa, CCNCalpha, CNCG3, CNG3”: cyclic nucleotide gated channel alpha 3 Description for “CNGA4, CNCA2, CNG-4, CNG4, CNG5, CNGB2, MGC126168, MGC126169, OCNC2, OCNCBETA, OCNCb”: cyclic nucleotide gated channel alpha 4
- PRKG: symbol qual_PRKG; KEGG hsa:5592; KEGG hsa:5593; GeneID 5592; GeneID 5593; OMIM:176894; OMIM:601591; Ensembl ENSG00000185532; Ensembl ENSG00000138669. Original Kegg Entry Description for “PRKG1, 1, DKFZp686K042, FLJ36117, MGC71944, PKG, PRKG1B, PRKGR1B, cGK, cGK_1, cGK1, cGKI, cGKI-BETA, cGKI-alpha”: protein kinase, cGMP-dependent, type I (EC:2.7.11.12) Description for “PRKG2, PRKGR2, cGKII”: protein kinase, cGMP-dependent, type II (EC:2.7.11.12)
- GUCA1: symbol qual_GUCA1; KEGG hsa:2978; KEGG hsa:2979; KEGG hsa:9626; GeneID 2978; GeneID 2979; GeneID 9626; OMIM:600364; OMIM:602275. Original Kegg Entry Description for “GUCA1A, C6orf131, COD3, CORD14, GCAP, GCAP1, GUCA, GUCA1, dJ139D8.6”: guanylate cyclase activator 1A (retina) Description for “GUCA1B, DKFZp686E1183, GCAP2, GUCA2, RP48”: guanylate cyclase activator 1B (retina) Description for “GUCA1C, GCAP3, MGC120158, MGC120159”: guanylate cyclase activator 1C
- ADRBK2: symbol qual_ADRBK2; KEGG hsa:157; GeneID 157; OMIM:109636; Ensembl ENSG00000100077; UniProt P35626 GRK3; UniProt Q8N433; hgnc HGNC:290; EC 2.7.11.15. Original Kegg Entry Description for “ADRBK2, BARK2, GRK3”: adrenergic, beta, receptor kinase 2 (EC:2.7.11.15)
- CLCA: symbol qual_CLCA; KEGG hsa:1179; KEGG hsa:22802; KEGG hsa:9635; GeneID 1179; GeneID 22802; GeneID 9635; OMIM:603906; OMIM:604003. Original Kegg Entry Description for “CLCA1, CACC, CACC1, CLCRG1, CaCC-1, FLJ95147, GOB5, hCLCA1, hCaCC-1”: chloride channel accessory 1 Description for “CLCA4, CaCC, CaCC2, MGC142247, MGC142249”: chloride channel accessory 4 Description for “CLCA2, CACC, CACC3, CLCRG2, CaCC-3, FLJ97885”: chloride channel accessory 2

Logical rules
- PRKG: 
   inputs: GUCY2D (regulates)
- CNG: 
   inputs: ADCY3 (regulates)
- PRK: 
   inputs: ADCY3 (regulates)
- CALM: 
   inputs: CNG (regulates)
- GUCA1: 
   inputs: CNG (regulates)
- CLCA: 
   inputs: CNG (regulates)
- GNAL: 
   inputs: OR5C1 (activates)
- ADCY3: 
   inputs: GNAL (activates)
- CAMK2: 
   inputs: CALM (activates)
- PDE1C: 
   inputs: CALM (activates)
- GUCY2D: 
   inputs: GUCA1 (activates)
- PDC: 
   inputs: PRK (activates)
- ADCY3: 
   inputs: PRKG (activates)
- OR5C1: 
   inputs: ADRBK2 (inhibits)
- GUCY2D: 
   inputs: PRK (inhibits)
- ADCY3: 
   inputs: CAMK2 (inhibits)
- OR5C1: 
   inputs: ARRB2 (inhibits)
- PDC: 
   inputs: GNAL (regulates)